CUL5 (cullin 5)
Signalling relations curated in SPIKE. Organism: Homo sapiens.

- Member of: CUL5-elongin-A-B-C-RBX1 (complex); Cullins (family)
- Interacts with: ASB2 (IP) [PMID 16325183]; ASB3 (IP) [PMID 17353931]; ASB7 (IP) [PMID 16325183]; ASB12 (IP) [PMID 16325183]; ASB6 (IP) [PMID 16325183]; ASB1 (IP) [PMID 16325183]; RBX1 [PMID 18805092]; SMAD2 (Y2H) [PMID 15231748]